# 2-methylcitrate synthase
KEGG ortholog K01659
Symbol: prpC
EC: 2.3.3.5

Reactions catalysed
  Citrate + CoA <=> Acetyl-CoA + H2O + Oxaloacetate (R00351)
  2-Methylcitrate + CoA <=> Propanoyl-CoA + Oxaloacetate + H2O (R00931)

Pathways
  Citrate cycle (TCA cycle) (map00020)
  Glyoxylate and dicarboxylate metabolism (map00630)
  Propanoate metabolism (map00640)
  Metabolic pathways (map01100)
  Biosynthesis of secondary metabolites (map01110)
  Microbial metabolism in diverse environments (map01120)
  Carbon metabolism (map01200)
  2-Oxocarboxylic acid metabolism (map01210)
  Biosynthesis of amino acids (map01230)

Modules
  Citrate cycle (TCA cycle, Krebs cycle) (M00009)
  Citrate cycle, first carbon oxidation, oxaloacetate => 2-oxoglutarate (M00010)
  Glyoxylate cycle (M00012)
  Methylaspartate cycle (M00740)
  Methylcitrate cycle (M00982)

Functional classification
  Enzymes > 2. Transferases > 2.3  Acyltransferases > 2.3.3  Acyl groups converted into alkyl groups on transfer > 2.3.3.5  2-methylcitrate synthase

Genes in model organisms
  Escherichia coli K-12 MG1655: prpC
  Bacillus subtilis subsp. subtilis 168: citZ
  Mycobacterium tuberculosis H37Rv: prpC
  Pseudomonas aeruginosa PAO1: prpC
  Synechocystis sp. PCC 6803: gltA

Cross-references
  COG: COG0372
  GO: 0050440

References
  Gerike U et al. Citrate synthase and 2-methylcitrate synthase: structural, functional and evolutionary relationships. Microbiology 144 ( Pt 4):929-35 (1998) PMID:9579066
  Horswill AR and Escalante-Semerena JC. Salmonella typhimurium LT2 catabolizes propionate via the 2-methylcitric acid cycle. J Bacteriol 181:5615-23 (1999) doi:10.1128/JB.181.18.5615-5623.1999
  Munoz-Elias EJ et al. Role of the methylcitrate cycle in Mycobacterium tuberculosis metabolism, intracellular growth, and virulence. Mol Microbiol 60:1109-22 (2006) doi:10.1111/j.1365-2958.2006.05155.x
